Caption: Proposed metabolic pathway of [14C]posaconazole in healthy male subjects.
Paper: Disposition of Posaconazole following Single-Dose Oral Administration in Healthy Subjects. Philip Krieter, et al. Antimicrob Agents Chemother. 2004 Sep;48(9):3543-3551. PMC514780, F7
Pathway figure: Proposed metabolic pathway of [14C]posaconazole in healthy male subjects
